NBEA (Homo sapiens): relations recorded in Comparative Toxicogenomics Database
Pathway Commons computed the links between genes from records about chemicals. Many just mean that two genes share a chemical or a treatment in the cited papers.

NBEA is affected by 17beta-estradiol [PMID 19619570]; 2,3,7,8-tetrachlorodibenzodioxine [PMID 19619570]; Aflatoxin B2 alpha [PMID 30157460]; CGP 52608 [PMID 28238834]; Enterolactone [PMID 19167446]; FR900359 [PMID 37730182]; N(alpha)-methyl-L-tryptophan [PMID 31054353]; Resveratrol [PMID 19167446, 25888808]; aflatoxin B1 [PMID 20106945, 21632981, 21641981, 22100608, 30157460]; aflatoxin M1 [PMID 30928695]; aristolochic acid A [PMID 33212167]; benzo[a]pyrene [PMID 15894712, 19770486, 20106945, 21632981, 22316170, 27901495 and 1 more]; bisphenol A [PMID 29275510, 30816183, 35598803]; butanal [PMID 26079696]; cisplatin [PMID 27392435]; copper(II) sulfate [PMID 19549813]; coumestrol [PMID 19167446]; cyclosporin A [PMID 25562108, 27989131]; doxorubicin [PMID 29803840]; ivermectin [PMID 32959892]; methylmercury chloride [PMID 28001369]; nickel atom [PMID 24768652, 25583101]; paracetamol [PMID 26690555]; quercetin [PMID 21632981]; silicon dioxide [PMID 25351596, 25895662].
NBEA is affected by sodium arsenite [PMID 28589171, 34032870]; valproic acid [PMID 25979313, 29154799].
NBEA is in a complex with RORA.